MNXR160970: Phospholipase A2 (16:1(9Z)/18:3(6Z,9Z,12Z)) (phosphatidylethanolamine)

Reaction: Phosphatidylethanolamine(16:1(9Z)/18:3(6Z,9Z,12Z)) (MNXM1093861) + H2O (WATER) = (6Z,9Z,12Z)-octadecatrienoate (MNXM3995) + a 1-acyl-sn-glycero-3-phosphoethanolamine (n-C16:1) (MNXM6601)
Not balanced or not checked.
Compounds:
- Phosphatidylethanolamine(16:1(9Z)/18:3(6Z,9Z,12Z)) (MNXM1093861; biggM:pe1619Z183n6)
- H2O (WATER; mnx:WATER), H2O, charge 0, SMILES [H]O[H]
- (6Z,9Z,12Z)-octadecatrienoate (MNXM3995; chebi:32391), C18H29O2, charge -1, SMILES CCCCC/C=C\C/C=C\C/C=C\CCCCC(=O)[O-]
- a 1-acyl-sn-glycero-3-phosphoethanolamine (n-C16:1) (MNXM6601; metacycM:CPD0-2151), C21H42NO7P, charge 0, SMILES CCCCCCCCC=CCCCCCC(=O)OC[C@@H](O)COP(=O)([O-])OCC[NH3+]

The same reaction in each source database:
- BiGG PLA2PE_HDE_GLNA_c (Phospholipase A2 (16:1(9Z)/18:3(6Z,9Z,12Z)) (phosphatidylethanolamine)): H+ + Gamma-linolenic acid + 1-Acyl-sn-glycero-3-phosphoethanolamine (n-C16:1) = H2O H2O + Phosphatidylethanolamine(16:1(9Z)/18:3(6Z,9Z,12Z))
